Organism: Homo sapiens
Source: Exocarta, tissue

Members (5):
- ANXA1, ANXA2, CD63, FLOT2, LAMP1

Category: Hepatic stellate cells 